Systematic identification of signaling pathways with potential to confer anticancer drug resistance
Systematic identification of signaling pathways with potential to confer anticancer drug resistance. Colin A. Martz, et al. Sci Signal. ;7(357):ra121-ra121. PMC4353587, F1

Pathway names are indicated in bold and situated in the cellular context in which they function. The engineered cDNA constructs in each pathway are denoted as either wild-type (WT; black), constitutively active mutants (red), or dominant-negative mutants (blue).
